Reaction: (E)-(indol-3-yl)acetaldehyde oxime (MNXM1364301) + CO2 (MNXM13) + 2 Flavin (MNXM729101) + 3 H2O (WATER) = 2 Reduced flavin (MNXM728242) + 2 O2 (MNXM735438) + L-tryptophan (MNXM741553)
Not balanced or not checked.
Compounds:
- (E)-(indol-3-yl)acetaldehyde oxime (MNXM1364301; chebi:17545), C10H10N2O, charge 0, SMILES O/N=C/CC1=CNC2=C1C=CC=C2
- CO2 (MNXM13; chebi:16526), CO2, charge 0, SMILES O=C=O
- Flavin (MNXM729101; seedM:cpd11630), C12H9N4O2*, charge 0, SMILES [*]N1C2=CC(C)=C(C)C=C2N=C2C(=O)NC(=O)N=C21
- H2O (WATER; mnx:WATER), H2O, charge 0, SMILES [H]O[H]
- Reduced flavin (MNXM728242; seedM:cpd21035), C12H11N4O2*, charge 0, SMILES [*]N1C2=CC(C)=C(C)C=C2NC2C(=O)NC(=O)N=C21
- O2 (MNXM735438; chebi:15379), O2, charge 0, SMILES O=O
- L-tryptophan (MNXM741553; chebi:57912), C11H12N2O2, charge 0, SMILES [NH3+][C@@H](CC1=CNC2=C1C=CC=C2)C(=O)[O-]

The same reaction in each source database:
- ModelSEED: 2 O2 + L-Tryptophan + 2 Reduced flavin = 3 H2O + CO2 + 2 H+ + 3-Indoleacetaldoxime + 2 Flavin

Names: tryptophan N-monooxygenase
EC numbers: 1.14.14.156 (tryptophan N-monooxygenase)
Source identifiers: ModelSEED rxn43101
MetaNetX MNXR184964
